Organism: Homo sapiens

Regulation collected from pathway and interaction resources:
CREB1 (Cyclic AMP-responsive element-binding protein 1) activates [this gene product] [SPIKE; PMID 20864035]
EFNB1 (Ephrin-B1) acts on [this gene product] [Cellinker; PMID 32589946]
SMO (Protein smoothened) activates [this gene product] [KEGG, SignaLink3; PMID 22986504]
AR (Androgen receptor) regulates transcription of [this gene product] [HTRIdb; PMID 20610535]
Binding partners, no direction known: SMAD9 [HPRD, SPIKE; PMID 15231748]

Intercellular roles and location: adhesion, cell adhesion, cell surface, intracellular, plasma membrane, plasma membrane transmembrane, transmembrane, transmembrane predicted
SignaLink pathways: Hedgehog

Target: EVC2
Identifier: Q86UK5
Protein name: Limbin